C-terminal L-cysteinyl-[HypE protein] + carbamoyl phosphate + ATP + H2O = C-terminal S-carboxamide-L-cysteinyl-[HypE protein] + AMP + phosphate + diphosphate + H(+)
Rhea reaction RHEA:55636

Left side:
- C-terminal L-cysteinyl-[HypE protein]: GENERIC:14392; reactive part C-terminal L-cysteinyl residue (CHEBI:76913)
- carbamoyl phosphate [carbamoyl phosphate(2−)]: CHEBI:58228; formula CH2NO5P, charge -2; SMILES NC(=O)OP(=O)([O-])[O-]
- ATP [ATP(4−)]: CHEBI:30616; formula C10H12N5O13P3, charge -4; SMILES Nc1ncnc2c1ncn2[C@@H]1O[C@H](COP(=O)([O-])OP(=O)([O-])OP(=O)([O-])[O-])[C@@H](O)[C@H]1O
- H2O [water]: CHEBI:15377; formula H2O, charge 0; SMILES O
Right side:
- C-terminal S-carboxamide-L-cysteinyl-[HypE protein]: GENERIC:14247; reactive part C-terminal S-carboxamide-L-cysteinyl residue (CHEBI:139126)
- AMP [adenosine 5'-monophosphate(2−)]: CHEBI:456215; formula C10H12N5O7P, charge -2; SMILES Nc1ncnc2c1ncn2[C@@H]1O[C@H](COP(=O)([O-])[O-])[C@@H](O)[C@H]1O
- phosphate [hydrogenphosphate]: CHEBI:43474; formula HO4P, charge -2; SMILES O=P([O-])([O-])O
- diphosphate [diphosphate(3−)]: CHEBI:33019; formula HO7P2, charge -3; SMILES O=P([O-])([O-])OP(=O)([O-])O
- H(+) [hydron]: CHEBI:15378; formula H, charge 1; SMILES [H+]
Reaction SMILES (left to right): *N[C@@H](CS)C(=O)[O-].NC(=O)OP(=O)([O-])[O-].NC1=NC=NC2=C1N=CN2[C@@H]1O[C@H](COP(=O)([O-])OP(=O)([O-])OP(=O)([O-])[O-])[C@@H](O)[C@H]1O.[H]O[H]>>*N[C@@H](CSC(N)=O)C(=O)[O-].NC1=NC=NC2=C1N=CN2[C@@H]1O[C@H](COP(=O)([O-])[O-])[C@@H](O)[C@H]1O.O=P([O-])([O-])O.O=P([O-])([O-])OP(=O)([O-])O.[H+]
Status: approved, chemically balanced.
Cross-references: EcoCyc RXN0-6435; MetaCyc RXN0-6435
Comment: Multi-step reaction: RHEA:36375 and RHEA:55640

Enzymes curated in Swiss-Prot (8 proteins, 8 organisms):
- Escherichia coli (strain K12): hypF, Carbamoyltransferase HypF (P30131; experimental; PMID:12586941, PMID:15291820)
- Azotobacter chroococcum mcd 1: hypF, Carbamoyltransferase HypF (Q43950; by similarity)
- Azotobacter vinelandii: hypF, Carbamoyltransferase HypF (P40596; by similarity)
- Cupriavidus necator (strain ATCC 17699 / DSM 428 / KCTC 22496 / NCIMB 10442 / H16 / Stanier 337) (Ralstonia eutropha): hypF2, Carbamoyltransferase HypF2 (O07451; by similarity)
- Methanocaldococcus jannaschii (strain ATCC 43067 / DSM 2661 / JAL-1 / JCM 10045 / NBRC 100440) (Methanococcus jannaschii): hypF, Probable carbamoyltransferase HypF (Q58123; by similarity)
- Rhizobium leguminosarum bv. viciae: hypF, Carbamoyltransferase HypF (P28156; by similarity)
- Rhodobacter capsulatus (Rhodopseudomonas capsulata): hypF, Carbamoyltransferase HypF (Q02987; by similarity)
- Synechocystis sp. (strain ATCC 27184 / PCC 6803 / Kazusa): hypF, Carbamoyltransferase HypF (Q55638; by similarity)

Literature: PMID:12586941, PMID:18065529
